Organism: Mus musculus

Receptors in cell-cell communication lists:
1. [this ligand] (Gap junction alpha-10 protein): listed by NeuronChatDB; Gap-junction-protein

Ligand: Gja10
Protein name: Gap junction alpha-10 protein